Relations of Homo sapiens COMT in PathBank, through Pathway Commons
Pathway Commons derived these pairs by rule from the database's reactions. Any PMIDs belong to those reactions, and may not test the pair.

COMT catalyses a step that follows the step catalysed by GAMT [PMID 1847521, 2001229]; GNMT; MAT2A [PMID 1847521, 6693904, 7057187, 7082642, 7703232, 8968737 and 10 more]; MAT2B [PMID 1847521, 6693904, 7057187, 7082642, 7703232, 8968737 and 10 more].
COMT catalyses a step that precedes the step catalysed by AHCY [PMID 1847521, 2596825, 6693904, 7057187, 7082642, 7703232 and 10 more]; GAMT [PMID 1847521, 2001229]; GNMT.